Organism: Homo sapiens

Regulation collected from pathway and interaction resources:
PTPN13 (Tyrosine-protein phosphatase non-receptor type 13) acts on [this gene product] [HPRD, PDZBase; PMID 9305890]
AR (Androgen receptor) regulates transcription of [this gene product] [HTRIdb; PMID 20610535]
hsa-miR-1-3p targets the mRNA of [this gene product] [miRecords; PMID 15685193]
Binding partners, no direction known: MAGEA11 [HPRD, SPIKE; PMID 16189514]

Intercellular roles and location: intracellular

Target: ARHGAP29
Identifier: Q52LW3
Protein name: Rho GTPase-activating protein 29